Pathway figure: Chance and Necessity in Eye Evolution
Paper: Chance and Necessity in Eye Evolution. Walter J. Gehring. Genome Biol Evol. 2011;3:1053-1066. PMC3227406, F3

Caption: Regulatory scheme on the top of the eye developmental pathway. Twin of eyeless (toy), eyeless (ey), and possibly eyegone (eyg), three Pax genes, are master control genes on the top of the hierarchy. Sine oculis (so), eyes absent (eya), dachshund (dac), and optix are second-order transcription factors regulated by the master control genes. Note that the pathway is not linear but rather a network interconnected by feedback loops.
